Organism: Chromobacterium violaceum (strain ATCC 12472 / DSM 30191 / JCM 1249 / CCUG 213 / NBRC 12614 / NCIMB 9131 / NCTC 9757 / MK)

Member: Elongation factor P, gene efp (CV_1378), UniProt Q7NY96
  Location: Cytoplasm
  Function: Involved in peptide bond synthesis. Stimulates efficient translation and peptide-bond synthesis on native or reconstituted 70S ribosomes in vitro. Probably functions indirectly by altering the affinity of the ribosome for aminoacyl-tRNA, thus increasing their reactivity as acceptors for peptidyl transferase.
  Evidence for the pathway: by sequence model

Pathway: polypeptide chain elongation (protein biosynthesis) in Chromobacterium violaceum (strain ATCC 12472 / DSM 30191 / JCM 1249 / CCUG 213 / NBRC 12614 / NCIMB 9131 / NCTC 9757 / MK).
